mGIPAnt-1
Type: peptide

Targets:
GIP receptor [Gipr] (antagonist; pIC50 6.6; mouse; PMID 35710141)
GIP receptor [GIPR] (antagonist; pIC50 8.0; human; PMID 35710141)